Target: LINC00528
Organism: Homo sapiens
Identifier: Q8N1L1
Protein name: Putative uncharacterized protein encoded by LINC00528

Regulation collected from pathway and interaction resources:
FOXP3 (Forkhead box protein P3) regulates transcription of LINC00528 [HTRIdb; PMID 20554955]